Ribosomal RNA large subunit methyltransferase E (gene RLME, UniProt Q6G0S9, HMDBP12062); also called 23S rRNA Um2552 methyltransferase, rRNA (uridine-2'-O-)-methyltransferase

Organism: Bartonella quintana str. Toulouse
EC: 2.1.1.166
Specific function: Specifically methylates the uridine in position 2552 of 23S rRNA at the 2'-O position of the ribose in the fully assembled 50S ribosomal subunit.
Domains: FtsJ (PF01728)

Associated metabolites
2'-O-Methyluridine

Gene Ontology
Cellular component: cytoplasm
Molecular function: rRNA (uridine-2'-O-)-methyltransferase activity

References
PMID 15210978